Organism: Homo sapiens
Source: Ramilowski location, location

Members (1041):
- AADAC, ABCA1, ABCA10, ABCA12, ABCA3, ABCA4, ABCA5, ABCA6, ABCA7, ABCA8, ABCA9, ABCB9, ABCG1, ABCG8, ABHD13, ABHD14A, ACER1, ACER3, ACO1, ACR, ACSL1, ACSL3, ACSL4, ACSL5, ACSL6, AGMO, AGPAT1, AGPAT2, AGPAT3, AGPAT4, AGPAT5, AGTRAP, ALDH3A2, ALG1, ALG10, ALG10B, ALG11, ALG12, ALG14, ALG2, ALG3, ALG5, ALG6, ALG8, ALG9, ALOX5AP, AMFR, ANKLE2, ANKMY2, ANKRD13C
- ANKRD60, ANO5, ANTXR2, APH1A, APH1B, AQP11, ARL6IP1, ARL6IP5, ARMC10, ARMC12, ARMCX1, ARMCX2, ARMCX3, ARMCX5, ARMCX6, ARMH4, ARRDC1-AS1, ASPH, ASPHD1, ASPHD2, ATF6, ATF6B, ATG14, ATG9A, ATL1, ATL2, ATL3, ATP10A, ATP10B, ATP10D, ATP11C, ATP13A1, ATP2A1, ATP2A2, ATP2A3, AUP1, AWAT1, AWAT2, B3GLCT, BAIAP3, BCAP29, BCAP31, BCL2, BET1, BFAR, BLCAP, BNIP1, BSCL2, C1GALT1, C1GALT1C1
- C8orf17, CADM4, CALHM1, CALHM2, CALHM4, CALHM5, CALHM6, CANT1, CANX, CASD1, CATSPERB, CATSPERD, CATSPERE, CATSPERG, CAV1, CAV2, CAV3, CCDC47, CD164, CD320, CD40LG, CD74, CDIP1, CDIPT, CDK5RAP1, CDKAL1, CDS1, CDS2, CEPT1, CERS1, CERS2, CERS3, CERS4, CERS5, CERS6, CH25H, CHERP, CHPF, CHPF2, CHST8, CHSY1, CISD2, CKAP4, CLGN, CLN6, CLN8, CLPTM1, CLPTM1L, CLSTN1, CLSTN2
- CLSTN3, CMTM1, CMTM6, CMTM8, CNIH1, CNIH2, CNIH3, CNIH4, CREB3, CREB3L1, CREB3L2, CREB3L3, CREB3L4, CSPG5, CTAGE1, CTAGE15, CTAGE4, CTAGE6, CTAGE9, CTDNEP1, CWH43, CYB5A, CYB5B, CYB5R2, CYB5R3, CYBC1, CYP17A1, CYP19A1, CYP1A1, CYP1A2, CYP1B1, CYP20A1, CYP21A2, CYP26A1, CYP26B1, CYP26C1, CYP2A13, CYP2A6, CYP2A7, CYP2B6, CYP2C18, CYP2C19, CYP2C8, CYP2C9, CYP2D6, CYP2E1, CYP2F1, CYP2J2, CYP2R1, CYP2S1
- CYP2U1, CYP2W1, CYP39A1, CYP3A4, CYP3A43, CYP3A5, CYP3A7, CYP46A1, CYP4A11, CYP4A22, CYP4B1, CYP4F11, CYP4F12, CYP4F2, CYP4F22, CYP4F3, CYP4F8, CYP4V2, CYP4X1, CYP4Z1, CYP51A1, CYP7A1, CYP7B1, CYP8B1, DAD1, DAXX, DBH, DCSTAMP, DDN, DDOST, DEGS1, DEGS2, DERL1, DERL2, DERL3, DGAT1, DGAT2, DGAT2L6, DHCR24, DHCR7, DHDDS, DHRS12, DHRS13, DHRS7, DHRSX, DIO1, DIO2, DIO3, DIPK1A, DIPK1B
- DIPK1C, DMPK, DNAJB14, DNAJC1, DNAJC14, DNAJC21, DOLK, DOLPP1, DPAGT1, DPM2, DPM3, DPY19L1, DPY19L2, DPY19L3, DPY19L4, DRD1, DST, DUOXA1, DUOXA2, EBP, EBPL, EDEM1, EDEM2, EEF2K, EGFR, EI24, EIF2AK3, EIF5A, EIF5A2, EIF5AL1, ELOVL1, ELOVL2, ELOVL3, ELOVL4, ELOVL5, ELOVL6, ELOVL7, EMC1, EMC3, EMC4, EMC6, EMC7, EMCN, ENDOD1, ENTPD5, ENTPD6, EPHX1, EPHX2, EPHX3, EPHX4
- ERAP1, ERAP2, ERG28, ERGIC1, ERGIC2, ERGIC3, ERLIN1, ERLIN2, ERMP1, ERN1, ERN2, ERO1A, ERO1B, EVA1A, EXT1, EXT2, EXTL1, EXTL2, EXTL3, FA2H, FADS1, FADS2, FADS3, FAM174A, FAM174C, FAR1, FAR2, FAXDC2, FDFT1, FIG4, FITM1, FITM2, FKBP2, FKRP, FMO1, FMO2, FMO3, FMO4, FMO5, G6PC1, G6PC2, G6PC3, GBA2, GBP1, GBP5, GBP6, GET1, GGCX, GIMAP1, GJA1
- GJA4, GJA5, GJA8, GJB1, GJB2, GJB3, GJB4, GJB5, GJB6, GJB7, GJC1, GJC2, GJC3, GJD2, GJD3, GJD4, GPAA1, GPAT3, GPAT4, GPER1, GPR107, GPR108, GPR180, GPR37, GPSM1, GRIA1, GRIA2, GRM5, GSG1, GSG1L, GUCY2C, GXYLT1, HACD1, HACD2, HACD3, HACD4, HERPUD1, HERPUD2, HHAT, HHATL, HID1, HLA-DPA1, HLA-DPB1, HLA-DQA1, HLA-DQA2, HLA-DQB1, HLA-DQB2, HLA-DRA, HLA-DRB1, HLA-DRB5
- HM13, HMGCLL1, HMGCR, HMOX1, HS6ST1, HSD11B1, HSD11B1L, HSD17B12, HSD17B3, HSD3B1, HSD3B2, HSD3B7, ICMT, ICOS, IER3IP1, IGF2R, IGLON5, IKBIP, IL15RA, INPP5F, INSIG1, INSIG2, IRAG2, ITPR1, ITPR2, ITPR3, JAGN1, JKAMP, JPH1, JPH2, JPH3, JPH4, KCNE1, KCNMB1, KCNMB4, KDELR1, KDELR2, KDELR3, KDSR, KITLG, KLHL14, KRIT1, KRTCAP2, KSR1, KTN1, LAPTM5, LCLAT1, LCTL, LMAN1, LMAN2
- LMAN2L, LMF1, LMF2, LNPEP, LPCAT1, LPCAT2, LPCAT3, LPCAT4, LPGAT1, LRAT, LRIT1, LRIT2, LRIT3, LRRC28, LRRC59, LRRC63, LRRC8A, LRRC8B, LRRC8C, LRRC8D, LRRC8E, LSS, LTC4S, LYSET, MAGT1, MAL, MAL2, MALL, MAN1B1, MAPK8IP1, MARCHF1, MARCHF10, MARCHF2, MARCHF3, MARCHF5, MARCHF6, MARCHF7, MARCHF8, MARVELD1, MBOAT1, MBOAT2, MBOAT4, MBOAT7, MBTPS1, MCOLN1, MCOLN2, MCOLN3, MEST, MFSD14CP, MFSD3
- MFSD6L, MGST1, MGST2, MGST3, MIA2, MIA3, MLANA, MLEC, MMGT1, MMP2, MMP23B, MMP9, MOGAT1, MOGAT2, MOGAT3, MOGS, MOSPD2, MOXD1, MPDU1, MPPE1, MRC2, MSMO1, MSS51, MTDH, MTOR, MX1, NCLN, NFE2L1, NKAIN1, NKAIN2, NKAIN3, NKAIN4, NOMO1, NOMO2, NOMO3, NOX4, NR3C2, NSDHL, NUP210, NUS1, OCSTAMP, ORMDL1, ORMDL2, ORMDL3, OSBPL10, OSBPL11, OSBPL3, OSBPL5, OSBPL8, OSBPL9
- OST4, OSTC, OTOF, OTOR, P4HTM, PANX1, PANX3, PARP16, PCNX4, PDCD6, PEDS1, PEMT, PEX16, PGAP1, PGAP2, PGAP3, PGAP4, PGRMC1, PHGR1, PIEZO1, PIEZO2, PIGA, PIGB, PIGC, PIGF, PIGG, PIGK, PIGL, PIGM, PIGN, PIGO, PIGP, PIGS, PIGT, PIGU, PIGV, PIGW, PIGX, PIGY, PIGZ, PIP4K2B, PIRT, PITPNM1, PJA2, PKD2, PKD2L2, PKMYT1, PLA2R1, PLD1, PLD3
- PLD4, PLD5, PLET1, PLLP, PLPP3, PLPP7, PMEL, PML, PNPLA6, PNPLA7, PNPLA8, POM121, POM121C, POMGNT2, POMK, POMT1, POMT2, POR, PORCN, PRAF2, PREB, PRSS56, PSEN1, PSEN2, PSENEN, PSKH1, PTDSS1, PTDSS2, PTGES, PTGFRN, PTGIS, PTGS1, PTGS2, PTPN1, PTPN5, RAB10, RAB21, RAB2A, RAB5IF, RABAC1, RASAL1, RASGRF2, RASGRP1, RCE1, RCHY1, RDH10, RDH11, RDH12, RDH13, RDH14
- RDH16, REEP1, REEP2, REEP3, REEP4, REEP5, REEP6, RETSAT, RFT1, RFWD3, RHBDD1, RHBDF1, RHBDF2, RIC3, RINT1, RNASEK, RNF103, RNF121, RNF125, RNF126, RNF13, RNF133, RNF139, RNF170, RNF175, RNF180, RNF224, RNF38, RNF43, RNF44, RNF5, RNF7, RPN1, RPN2, RRBP1, RSAD2, RTN1, RTN2, RTN3, RTN4, RXYLT1, RYR1, RYR2, RYR3, SACM1L, SAMD8, SAR1B, SARAF, SAYSD1, SC5D
- SCAP, SCARA3, SCD, SCD5, SCFD1, SDCBP, SDR16C5, SDR42E1, SDR42E2, SEC11A, SEC11C, SEC13, SEC16A, SEC16B, SEC22A, SEC22B, SEC22C, SEC31A, SEC31B, SEC61A1, SEC61A2, SEC61B, SEC61G, SEC62, SEC63, SEL1L, SEL1L2, SEL1L3, SELENOS, SERINC1, SERINC2, SERINC3, SERINC4, SERINC5, SERP1, SERP2, SEZ6L, SEZ6L2, SGK1, SGPL1, SGPP1, SGPP2, SHC1, SHISA2, SHISA3, SHISA5, SHISA6, SHISA7, SHISA8, SHISA9
- SHISAL2B, SIGMAR1, SLC17A3, SLC18A1, SLC19A2, SLC19A3, SLC27A1, SLC27A2, SLC27A3, SLC27A4, SLC27A5, SLC27A6, SLC33A1, SLC35B1, SLC35D1, SLC35D3, SLC37A4, SLC39A1, SLC39A11, SLC44A3, SLC48A1, SLC51A, SLC66A3, SLC9A1, SLIRP-OT1, SLN, SMCO4, SMPD4, SMYD1, SMYD2, SMYD3, SOAT1, SOAT2, SORT1, SPCS1, SPCS2, SPCS3, SPPL2C, SPPL3, SPTLC1, SPTLC2, SPTLC3, SPTSSA, SPTSSB, SPZ1, SQLE, SRD5A1, SRD5A2, SRD5A3, SREBF1
- SREBF2, SRPRA, SRPRB, SSR1, SSR2, SSR3, SSR4, ST7, ST7L, STEAP1, STEAP1B, STEAP2, STEAP3, STEAP4, STIM1, STIM2, STING1, STS, STT3A, STT3B, STX17, STX18, SUCO, SURF4, SYNGR2, SYNPR, SYPL1, SYPL2, SYVN1, TAP1, TAP2, TAPBP, TAPBPL, TBC1D20, TBXAS1, TECR, TECRL, TEDDM1, TGDS, TLCD3B, TLCD4, TLR3, TLR7, TLR9, TM2D2, TM6SF1, TM6SF2, TM7SF2, TMBIM6, TMC4
- TMC5, TMC6, TMC7, TMC8, TMCO1, TMED1, TMED10, TMED2, TMED3, TMED4, TMED5, TMED6, TMED7, TMED9, TMEM101, TMEM104, TMEM106A, TMEM106B, TMEM106C, TMEM107, TMEM109, TMEM117, TMEM120A, TMEM120B, TMEM123, TMEM128, TMEM132A, TMEM138, TMEM147, TMEM161A, TMEM161B, TMEM164, TMEM17, TMEM170A, TMEM170B, TMEM174, TMEM184A, TMEM184B, TMEM184C, TMEM185A, TMEM185B, TMEM187, TMEM203, TMEM208, TMEM212, TMEM214, TMEM216, TMEM217, TMEM223, TMEM225
- TMEM229A, TMEM229B, TMEM231, TMEM236, TMEM237, TMEM244, TMEM250, TMEM254, TMEM256, TMEM258, TMEM26, TMEM260, TMEM30A, TMEM30B, TMEM31, TMEM33, TMEM38A, TMEM38B, TMEM39A, TMEM39B, TMEM41A, TMEM41B, TMEM45A, TMEM45B, TMEM50A, TMEM50B, TMEM60, TMEM62, TMEM67, TMEM72, TMEM80, TMEM86A, TMEM86B, TMEM97, TMPRSS11D, TMPRSS2, TMPRSS3, TMX1, TMX3, TMX4, TNFSF10, TOR1AIP2, TP53I11, TPO, TPRA1, TPTE2, TRAM1, TRAM1L1, TRAM2, TRDN
- TRIM11, TRIM13, TRIM17, TRIM31, TRIM43B, TRIM48, TRIM49B, TRIM51, TRIM60, TRIM61, TRIM65, TRIM77, TRIM8, TRIML1, TRIQK, TRPM8, TSPO2, TTMP, TUSC3, TXNDC11, UBE2J1, UBE2J2, UBIAD1, UBQLN1, UBXN4, UBXN8, UCHL1, UGT2B10, UGT2B11, UGT2B15, UGT2B17, UGT2B28, UGT2B4, UGT2B7, UNC93B1, UPK3A, USE1, USP11, USP15, USP18, USP19, USP21, USP32, USP4, USP51, USP6, VAMP7, VAPA, VAPB, VKORC1
- VKORC1L1, VMA12, VMA21, VMP1, VPS11, VRK2, WDR83OS, WFS1, WLS, XXYLT1, XYLT1, XYLT2, YIF1A, YIF1B, YIPF1, YIPF2, YIPF3, YIPF5, YIPF7, ZDHHC1, ZDHHC11, ZDHHC11B, ZDHHC12, ZDHHC13, ZDHHC14, ZDHHC16, ZDHHC18, ZDHHC19, ZDHHC21, ZDHHC22, ZDHHC24, ZDHHC4, ZDHHC5, ZDHHC6, ZDHHC8, ZDHHC9, ZFYVE27, ZMPSTE24, ZNRF1, ZNRF4, ZW10

Category: endoplasmic reticulum membrane